thiol oxidase
EC 1.8.3.2
Class: Oxidoreductases > Acting on a sulfur group of donors > With oxygen as acceptor
Systematic name: thiol:oxygen oxidoreductase
Also called: sulfhydryl oxidase

## Reaction
2 R'C(R)SH + O2 = R'C(R)S-S(R)CR' + H2O2

## Reactions in KEGG
Oxygen + 2 R'C(R)SH <=> R'C(R)S-S(R)CR' + Hydrogen peroxide (R00057)

## Substrates
R'C(R)SH; O2

## Products
R'C(R)S-S(R)CR'; H2O2

## Comment
R may be =S or =O, or a variety of other groups. The enzyme is not specific for R'.

## Orthologs
thiol oxidase (QSOX, K10758): human QSOX2, QSOX1; Arabidopsis QSOX1, QSOX2
Poxviridae probable FAD-linked sulfhydryl oxidase (K25965)
FAD-linked sulfhydryl oxidase (ERV2, K17891): budding yeast ERV2
Asfivirus FAD-linked sulfhydryl oxidase (B119L, K26428)
mitochondrial FAD-linked sulfhydryl oxidase (ERV1, GFER, K17783): human GFER; budding yeast ERV1; Arabidopsis Erv1
Baculoviridae FAD-linked sulfhydryl oxidase (P33, K26444)

## History
EC 1.8.3.2 created 1961, modified 2010, modified 2011

## References
AURBACH GD and JAKOBY WB. The multiple functions of thiooxidase. J Biol Chem 237:565-8 (1962) PMID:13863296
NEUFELD HA et al. Thioxidase, a new sulfhydryl-oxidizing enzyme from Piricularia oryzae and Polyporus versicolor. J Biol Chem 232:1093-9 (1958) PMID:13549489
Ostrowski MC and Kistler WS. Properties of a flavoprotein sulfhydryl oxidase from rat seminal vesicle secretion. Biochemistry 19:2639-45 (1980) PMID:7397095
Hoober KL et al. A sulfhydryl oxidase from chicken egg white. J Biol Chem 271:30510-6 (1996) PMID:8940019
Jaje J et al. A flavin-dependent sulfhydryl oxidase in bovine milk. Biochemistry 46:13031-40 (2007) PMID:17944490
Sevier CS et al. A flavoprotein oxidase defines a new endoplasmic reticulum pathway for biosynthetic disulphide bond formation. Nat Cell Biol 3:874-82 (2001) PMID:11584268
Dabir DV et al. A role for cytochrome c and cytochrome c peroxidase in electron shuttling from Erv1. EMBO J 26:4801-11 (2007) PMID:17972915
Farrell SR and Thorpe C. Augmenter of liver regeneration: a flavin-dependent sulfhydryl oxidase with cytochrome c reductase activity. Biochemistry 44:1532-41 (2005) PMID:15683237
Gross E et al. Generating disulfides enzymatically: reaction products and electron acceptors of  the endoplasmic reticulum thiol oxidase Ero1p. Proc Natl Acad Sci U S A 103:299-304 (2006) PMID:16407158
de la Motte RS and Wagner FW. Aspergillus niger sulfhydryl oxidase. Biochemistry 26:7363-71 (1987) PMID:3427078
Riemer J et al. Disulfide formation in the ER and mitochondria: two solutions to a common process. Science 324:1284-7 (2009) PMID:19498160
